CDCA4 (Homo sapiens): relations recorded in Comparative Toxicogenomics Database
This database curates links between chemicals and genes. Its gene-to-gene pairs are inferred by rule, often only because both genes are linked to the same chemical, so the cited papers may not show a direct effect.

CDCA4 has its expression controlled by INS [PMID 28628672].
CDCA4 is affected by 2-methylcholine [PMID 21179406]; 3-isobutyl-1-methyl-7H-xanthine [PMID 28628672]; Enterolactone [PMID 19167446]; N(alpha)-methyl-L-tryptophan [PMID 31054353]; Resveratrol [PMID 19167446]; Zinc deficiency [PMID 18593933]; aflatoxin B1 [PMID 20106945, 22100608]; benzo[a]pyrene [PMID 27901495, 32234424]; benzo[a]pyrene diol epoxide I [PMID 20382639]; bis(2-chloroethyl) sulfide [PMID 25102026]; bisphenol A [PMID 25181051, 29275510, 30903817]; bisphenol F [PMID 28628672]; calcitriol [PMID 21592394]; cisplatin [PMID 27594783]; cobalt dichloride [PMID 19320972]; copper(II) sulfate [PMID 19549813]; coumestrol [PMID 19167446]; cyclosporin A [PMID 20106945, 25562108]; dexamethasone [PMID 28628672]; diazinon [PMID 22964155]; dioxygen [PMID 26516004]; indometacin [PMID 28628672]; lead(0) [PMID 28903495]; leflunomide [PMID 28988120]; piroxicam [PMID 21858171].
CDCA4 is affected by sodium arsenite [PMID 28595984, 29301061, 34032870]; sunitinib [PMID 31533062]; testosterone [PMID 21592394]; valproic acid [PMID 17963808, 25979313].